Category: Bicoid
Organism: Homo sapiens
Source: UniProt family, subfamily

Members (12):
- ARX, GSC, GSC2, OTP, OTX1, OTX2, PITX1, PITX2, PITX3, RAX, SHOX, SHOX2